Organism: Homo sapiens
EC: 2.4.1.221
Location: Endoplasmic reticulum
General function: Involved in peptide-O-fucosyltransferase activity
Specific function: Catalyzes the reaction that attaches fucose through an O-glycosidic linkage to a conserved serine or threonine residue in EGF domains. Plays a crucial role in Notch signaling
Domains: O-FucT (PF10250)

Associated metabolites:
Manganese; Guanosine diphosphate; GDP-fucose

References:
PMID 19159218, PMID 14702039, PMID 15489334, PMID 11780052, PMID 12168954, PMID 8724849, PMID 11524432, PMID 9023546

Protein: GDP-fucose protein O-fucosyltransferase 1 (gene POFUT1, UniProt Q9H488, HMDBP08846, locus 20q11); also called O-FucT-1, Peptide-O-fucosyltransferase 1